Pathway figure: Inositol pyrophosphates and their corresponding bisphosphonate analogues
Paper: Cellular Cations Control Conformational Switching of Inositol Pyrophosphate Analogues. Anastasia Hager, et al. Chemistry. ;22(35):12406-12414. PMC5076471, F1
Possible Homo sapiens genes, matched automatically to the figure's text: IP6K1, IP6K2, IP6K3, PPIP5K1, PPIP5K2

Caption: Inositol pyrophosphates and their corresponding bisphosphonate analogues. a) Abbreviated biosynthetic pathway to generate the messengers 5-diphosphoinositol pentakisphosphate (5PP-InsP5), and 1,5-bis(diphosphoinositol) tetrakisphosphate (1,5(PP)2-InsP4). b) Bisphosphonate analogues reported here, and their applications.
